Candidate Homo sapiens genes, from OCR of the figure and alias matching: PLCB1, PRKCA, PLCB4, PLCB2, PLCB3, PRKCQ, PRKD3, MAPK9, PRKCZ, MAPK10, KRAS, MAPK3, MAPK8, PRKCD, MAPK13, MAPK12, PRKCB, PRKCI, MAPK1, HRAS, SRC, MAP2K1, MAPK11, NRAS, PRKCG, PRKCH, PLD1, PRKCE, PTK2B, ARAF, MAPK14, BRAF, RAF1, MAP2K2, FGFR3

Caption: Acetycholine (Ach) is released from parasympathic nerves and binds to M3 muscarinic receptor (M3AChR). This initiates a signaling cascade that involves activation of phospholipase Cβ (PLCβ) and protein kinase C (PKC)α, ε, and δ, and the formation of diacylglycerol (DAG) and 1,4,5-inositol trisphosphate (IP3). Calcium is released from the endoplasmic reticulum (ER) leading to protein secretion. The M3AChR also activates non-receptor tyrosine kinases Pyk2 and Src to activate Ras, Raf, mitogen activated protein kinase kinase (MEK) and p44/p42 mitogen-activated protein kinase (MAPK) that attenuates protein secretion.
Paper: Neural Regulation of Lacrimal Gland Secretory Processes: Relevance in Dry Eye Diseases. Darlene A. Dartt. Prog Retin Eye Res. ;28(3):155-177. PMC3652637, Figure 7
Pathway figure: Neural Regulation of Lacrimal Gland Secretory Processes: Relevance in Dry Eye Diseases
